Candidate Homo sapiens genes, from OCR of the figure and alias matching: IL1B, CCL5, SNCA, IFNG, ACE2, AGT

Caption: Network connectivity pathway map of ACE2’s downstream effects of simulated SARS-CoV-2 infection on predicted activity of SNCA and PD. COVID-19-induced inhibition via downregulation of IFNG inhibits ACE2, leading to activation of IL1B and AGT and inhibition of CCL5, causing an overall activation of SNCA
Paper: Meta-Analysis of the Mechanisms Underlying COVID-19 Modulation of Parkinson’s Disease. Jonathan Zhang, et al. Int J Mol Sci. 2023 Sep;24(17). PMC10487929, F7
Pathway figure: Network connectivity pathway map of ACE2’s downstream effects of simulated SARS-CoV-2 infection on predicted activity of SNCA and PD
